Spag17 (MGI:MGI:1921612)
GO-CAM causal activity model. Organism: Mus musculus.

Annotated activities:
- Spag17 acts causally upstream of or within axonemal central apparatus assembly (occurs in epithelium) [mutant phenotype: PMID 23418344]
- Spag17 acts causally upstream of or within epithelial cilium movement involved in extracellular fluid movement (occurs in brain ventricle) [mutant phenotype: PMID 23418344]
- Spag17 acts causally upstream of or within epithelial cilium movement involved in extracellular fluid movement (occurs in ecto-epithelial cell of viscerocranial mucosa; occurs in nose) [mutant phenotype: PMID 23418344]
- Spag17 acts causally upstream of or within epithelial cilium movement involved in extracellular fluid movement (occurs in trachea; occurs in tracheal epithelial cell) [mutant phenotype: PMID 23418344]
- Spag17 acts causally upstream of or within epithelial cilium movement involved in extracellular fluid movement (occurs in lung) [mutant phenotype: PMID 23418344]
Other statements:
- Spag17 (located in axonemal central apparatus (part of epithelium)) [mutant phenotype: PMID 23418344]
- Spag17 (located in axonemal central apparatus (part of sperm)) [direct assay: PMID 15827353]